2-(3-mercaptopropyl)pentanedioic acid
Rattus norvegicus, Comparative Toxicogenomics Database, MeSH C474576

Interactions in context:
- LY 341495 inhibits the reaction [2-(3-mercaptopropyl)pentanedioic acid results in decreased activity of FOLH1B protein] (PMID 19887067)
